# Palmitoylphosphatidylcholine
KEGG compound C03889
Also called: 1-Palmitoyl-2-acyl-sn-glycero-3-phosphocholine

[Properties]
* Formula: C25H49NO8PR

[Reactions]
* Palmitoylphosphatidylcholine + 11-cis-Retinol <=> 11-cis-Retinyl palmitate + 2-Acyl-sn-glycero-3-phosphocholine (R08389, EC 2.3.1.135)
* Palmitoylphosphatidylcholine + Hexa-acyl lipid A in lipopolysaccharide <=> 2-Acyl-sn-glycero-3-phosphocholine + Hepta-acyl lipid A in lipopolysaccharide (R11223, EC 2.3.1.251)
* Palmitoylphosphatidylcholine + 2,3,2'3'-Tetrakis(3-hydroxytetradecanoyl)-D-glucosaminyl-1,6-beta-D-glucosamine 1,4'-bisphosphate <=> 2-Acyl-sn-glycero-3-phosphocholine + Lipid IVB (R12187, EC 2.3.1.251)
* Palmitoylphosphatidylcholine + Deacyl-lipid IVA <=> 2-Acyl-sn-glycero-3-phosphocholine + Deacyl-lipid IVB (R12200, EC 2.3.1.251)
* Palmitoylphosphatidylcholine + Lipid IIA <=> 2-Acyl-sn-glycero-3-phosphocholine + Lipid IIB (R12206, EC 2.3.1.251)
* Palmitoylphosphatidylcholine + KDO2-lipid A <=> 2-Acyl-sn-glycero-3-phosphocholine + C16-KDO2-lipid A (R12211, EC 2.3.1.251)

[Classification]
* Lipids > GP  Glycerophospholipids > GP01 Glycerophosphocholines > GP0101 Diacylglycerophosphocholines

[Comment]
* Generic compound in reaction hierarchy

[Cross-references]
* PubChem: 6622
* ChEBI: 25841 7901
